Folate biosynthetic pathway in a plant cell
Influence of Sulfonamide Contamination Derived from Veterinary Antibiotics on Plant Growth and Development. Mi Sun Cheong, et al. Antibiotics (Basel). 2020 Aug;9(8):456. PMC7460019, F2

The folate biosynthetic pathway in a plant cell. Pterin synthesis starts with GTP conversion into HMDHP by several steps in the cytosol. pABA synthesis occurs in plastids from a chorismate precursor. All three structural parts (pterin, pABA, and glutamate) are assembled in the mitochondria and form THF by sequential steps. Sulfonamides can replace pABA and convert sulfa-DHP, a newly synthesized metabolite in a plant cell system. Sulfa-DHP terminates the other subsequent steps for folate biosynthesis. GTP, guanosine triphosphate; HMDHP, 6-hydroxymethyldihydropterin; DHN, dihydroneopterin; DHM, dihydromonapterin; HMDHP DHF, dihydrofolate; DHP, dihydropteroate; DHP-pp, dihydropteroate pyrophosphate; pABA, para-aminobenzoic acid; THF, tetrahydrofolate; Glu, Glutamate; THF-Glu(n), tetrahydrofolate polyglutamate; Glc, glucose.
